ESF1 (SGD:S000002773)
Organism: Saccharomyces cerevisiae S288C
Type: Gene Ontology causal activity model

Annotated activities:
- ESF1 has RNA binding [PMID 15056729]
- ESF1 acts in rRNA processing [PMID 15056729]
Other statements:
- ESF1 (located in nucleolus) [PMID 14562095]
- ESF1 (located in nucleus) [PMID 14562095]